# Transferred to 2.4.1.258 and 2.4.1.259 and 2.4.1.260 and 2.4.1.261
EC 2.4.1.130
Class: Transferases > Glycosyltransferases > Hexosyltransferases

Comment
- Transferred entry: dolichyl-phosphate-mannose-glycolipid alpha-mannosyltransferase. Now covered by EC 2.4.1.258 (Dol-P-Man:Man5GlcNAc2-PP-Dol alpha-1,3-mannosyltransferase), EC 2.4.1.259 (Dol-P-Man:Man6GlcNAc2-PP-Dol alpha-1,2-mannosyltransferase), EC 2.4.1.260 (Dol-P-Man:Man7GlcNAc2-PP-Dol alpha-1,6-mannosyltransferase) and EC 2.4.1.261 (Dol-P-Man:Man8GlcNAc2-PP-Dol alpha-1,2-mannosyltransferase).

History
- EC 2.4.1.130 created 1984, deleted 2011
